# germacrene A acid 8beta-hydroxylase
EC 1.14.14.168
Class: Oxidoreductases > Acting on paired donors, with incorporation or reduction of molecular oxygen > With reduced flavin or flavoprotein as one donor, and incorporation of one atom of oxygen into the other donor
Systematic name: germacra-1(10),4,11(13)-trien-12-oate,[reduced NADPH---hemoprotein reductase]:oxygen oxidoreductase (8beta-hydroxylating)
Also called: HaG8H; CYP71BL1; CYP71BL6

[Reaction]
- germacra-1(10),4,11(13)-trien-12-oate + [reduced NADPH---hemoprotein reductase] + O2 = 8beta-hydroxygermacra-1(10),4,11(13)-trien-12-oate + [oxidized NADPH---hemoprotein reductase] + H2O

[Reactions in KEGG]
- Germacrene A acid + [Reduced NADPH---hemoprotein reductase] + Oxygen <=> 8beta-Hydroxygermacrene A acid + [Oxidized NADPH---hemoprotein reductase] + H2O (R12266)

[Substrates]
- germacra-1(10),4,11(13)-trien-12-oate; [reduced NADPH---hemoprotein reductase]; O2

[Products]
- 8beta-hydroxygermacra-1(10),4,11(13)-trien-12-oate; [oxidized NADPH---hemoprotein reductase]; H2O

[Comment]
- A cytochrome P-450 (heme-thiolate) protein from the plant Helianthus annuus (common sunflower). The cyclisation of 8beta-hydroxygermacra-1(10),4,11(13)-triene-12-oate to inunolide (12,8beta) does not seem to occur spontaneously. The enzyme from Inula hupehensis also forms some 8alpha-hydroxygermacra-1(10),4,11(13)-triene-12-oate, which spontaneously cyclises to 8-epi-inunolide (12,8alpha) (cf. EC 1.14.14.170 8-epi-inunolide synthase).

[Orthologs]
- germacrene A acid 8beta-hydroxylase / 8-epi-inunolide synthase (CYP71BL6, K23177)
- germacrene A acid 8beta-hydroxylase (CYP71BL1, K20767)

[History]
- EC 1.14.14.168 created 2018

[References]
- Frey M et al. Biosynthesis of Eupatolide-A Metabolic Route for Sesquiterpene Lactone Formation Involving the P450 Enzyme CYP71DD6. ACS Chem Biol 13:1536-1543 (2018) PMID:29758164
- Gou J et al. Discovery of a non-stereoselective cytochrome P450 catalyzing either 8alpha- or 8beta-hydroxylation of germacrene A acid from the Chinese medicinal plant, Inula  hupehensis. Plant J 93:92-106 (2018) PMID:29086444
